Compound: Iodofenphos
KEGG compound C19002
Also called: Jodfenphos

## Properties
Formula: C8H8Cl2IO3PS
Exact mass: 411.8354
Mol weight: 412.9966

## Classification
Pesticides > Obsolete pesticides > Insecticides > Organophosphorus insecticides

## Cross-references
CAS: 18181-70-9
PubChem: 124489674
ChEBI: 82136
